(R)-2-hydroxy-4-methylpentanoate CoA-transferase
KEGG ortholog K20882
Symbol: hadA
EC: 2.8.3.24

[Reactions catalysed]
* Isocaproyl-CoA + (R)-2-Hydroxyisocaproate <=> Isocaproate + (R)-2-Hydroxyisocaproyl-CoA (R11462)

[Functional classification]
* KEGG Orthology (KO) > Not Included in Pathway or Brite > Unclassified: metabolism > Enzymes with EC numbers
* Enzymes > 2. Transferases > 2.8  Transferring sulfur-containing groups > 2.8.3  CoA-transferases > 2.8.3.24  (R)-2-hydroxy-4-methylpentanoate CoA-transferase

[Cross-references]
* COG: COG1804

[References]
* Kim J et al. Characterization of (R)-2-hydroxyisocaproate dehydrogenase and a family III coenzyme A transferase involved in reduction of L-leucine to isocaproate by Clostridium difficile. Appl Environ Microbiol 72:6062-9 (2006) doi:10.1128/AEM.00772-06
